Curated chemical-gene interactions, Comparative Toxicogenomics Database
Organism: Rattus norvegicus

The compound results in decreased expression of mRNA:
- Casp3, Fas (PMID 11218852)

The compound results in increased expression of mRNA:
- Bcl2 (PMID 11218852)

Compound: aloperine (MeSH C062701)
